Organism: Streptococcus sanguinis SK36
Source: RegPrecise 3
Regulator type: Transcription factor
Regulation mode: repressor
Size: 3 genes in 1 operons
Method: comparative genomics reconstruction; positions are relative to the first gene's start codon

Regulated operons:
- mntB-mntC-mntA. Site: AAAATTAACTTGACTTAATTTT at -29 (score 6.4). Genes: mntB (SSA_0262): Manganese ABC transporter, ATP-binding protein; mntC (SSA_0261): Manganese ABC transporter, permease protein; mntA (SSA_0260): Manganese ABC transporter, substrate-binding protein.

Regulon: MntR regulon
Biological process: Manganese homeostasis
Effector: Manganese ion, (Mn2+)
Regulator family: DtxR
Regulator locus tag: SSA_0256
Regulog: MntR - Streptococcaceae
